Reaction: L-aspartate + 2 H(+) + 3 O2 + 3 NADPH = 2-nitrobutanedioate + 3 NADP(+) + 4 H2O
Mass and charge balanced.
Compounds:
- L-aspartate (MNXM1364497; chebi:29991), C4H6NO4, charge -1, SMILES [NH3+][C@@H](CC(=O)[O-])C(=O)[O-]
- H(+) (MNXM1; mnx:PROTON), H, charge 1, SMILES [H+]
- O2 (MNXM735438; chebi:15379), O2, charge 0, SMILES O=O
- NADPH (MNXM738702; chebi:57783), C21H26N7O17P3, charge -4, SMILES NC(=O)C1=CN([C@@H]2O[C@H](COP(=O)([O-])OP(=O)([O-])OC[C@H]3O[C@@H](N4C=NC5=C4N=CN=C5N)[C@H](OP(=O)([O-])[O-])[C@@H]3O)[C@@H](O)[C@H]2O)C=CC1
- 2-nitrobutanedioate (MNXM1373033; chebi:180682), C4H3NO6, charge -2, SMILES O=C([O-])C[C@@H](C(=O)[O-])[N+](=O)[O-]
- NADP(+) (MNXM5; chebi:58349), C21H25N7O17P3, charge -3, SMILES NC(=O)C1=CC=C[N+]([C@@H]2O[C@H](COP(=O)([O-])OP(=O)([O-])OC[C@H]3O[C@@H](N4C=NC5=C4N=CN=C5N)[C@H](OP(=O)([O-])[O-])[C@@H]3O)[C@@H](O)[C@H]2O)=C1
- H2O (WATER; mnx:WATER), H2O, charge 0, SMILES [H]O[H]

The same reaction in each source database:
- KEGG: L-Aspartate + 3 NADPH + 3 H+ + 3 Oxygen <=> (2S)-2-Nitrobutanedioate + 3 NADP+ + 4 H2O
- MetaCyc: L-aspartate + 3 dioxygen + 3 NADPH + 2 H+ => 2-nitrobutanedioate + 3 NADP+ + 4 H2O
- Rhea: L-aspartate + 3 NADPH + 3 O2 + 2 H(+) = 2-nitrobutanedioate + 3 NADP(+) + 4 H2O

Names: L-aspartate,NADPH:oxygen oxidoreductase [(2S)-2-nitrobutanedioate-forming]; L-aspartate N-monooxygenase (nitrosuccinate-forming)
EC numbers: 1.14.13.248 (L-aspartate N-monooxygenase (nitrosuccinate-forming))
Source identifiers: KEGG R12907, MetaCyc RXN-22528, Rhea 69008
MetaNetX MNXR201198
